# Eriodictyol <=> Homoeriodictyol
KEGG reaction R08012

## Equation
Eriodictyol <=> Homoeriodictyol

## Compounds
Eriodictyol (C05631, C15H12O6)
Homoeriodictyol (C09756, C16H14O6)

## Substrate-product pairs
Eriodictyol / Homoeriodictyol (RC00392)

## Pathways
Flavonoid biosynthesis (map00941)

## Cross-references
RHEA: 60951
